AMP biosynthesis via salvage pathway in Bdellovibrio bacteriovorus (strain ATCC 15356 / DSM 50701 / NCIMB 9529 / HD100)

Class: Purine metabolism

Sub-pathway: AMP from ADP
Step 1 of 1: Adenylate kinase, gene adk (Bd2954), UniProt P61115, EC 2.7.4.3
  AMP + ATP = 2 ADP [RHEA:12973]
  Location: Cytoplasm
  Evidence for the pathway: by sequence model

Sub-pathway: AMP from adenine
Step 1 of 1: Adenine phosphoribosyltransferase, gene apt (Bd0845), UniProt Q6MPK7, EC 2.4.2.7
  AMP + diphosphate = 5-phospho-alpha-D-ribose 1-diphosphate + adenine [RHEA:16609]
  Location: Cytoplasm
  Function: Catalyzes a salvage reaction resulting in the formation of AMP, that is energically less costly than de novo synthesis.
  Evidence for the pathway: by sequence model
